Magrolimab (USAN/INN)
KEGG drug D11846
Also called: Magrolimab (genetical recombination) (JAN)

[Properties]
  Formula: C6462H9966N1718O2030S48
  Exact mass: 145649.6015
  Mol weight: 145739.77
  Type: Peptide Monoclonal antibody
  Sequence: (Heavy chain) QVQLVQSGAE VKKPGASVKV SCKASGYTFT NYNMHWVRQA PGQRLEWMGT IYPGNDDTSY NQKFKDRVTI TADTSASTAY MELSSLRSED TAVYYCARGG YRAMDYWGQG TLVTVSSAST KGPSVFPLAP CSRSTSESTA ALGCLVKDYF PEPVTVSWNS GALTSGVHTF PAVLQSSGLY SLSSVVTVPS SSLGTKTYTC NVDHKPSNTK VDKRVESKYG PPCPPCPAPE FLGGPSVFLF PPKPKDTLMI SRTPEVTCVV VDVSQEDPEV QFNWYVDGVE VHNAKTKPRE EQFNSTYRVV SVLTVLHQDW LNGKEYKCKV SNKGLPSSIE KTISKAKGQP REPQVYTLPP SQEEMTKNQV SLTCLVKGFY PSDIAVEWES NGQPENNYKT TPPVLDSDGS FFLYSRLTVD KSRWQEGNVF SCSVMHEALH NHYTQKSLSL SLGK (Light chain) DIVMTQSPLS LPVTPGEPAS ISCRSSQSIV YSNGNTYLGW YLQKPGQSPQ LLIYKVSNRF SGVPDRFSGS GSGTDFTLKI SRVEAEDVGV YYCFQGSHVP YTFGQGTKLE IKRTVAAPSV FIFPPSDEQL KSGTASVVCL LNNFYPREAK VQWKVDNALQ SGNSQESVTE QDSKDSTYSL SSTLTLSKAD YEKHKVYACE VTHQGLSSPV TKSFNRGEC (Disulfide bridge: H22-H96, H131-L219, H144-H200, H223-H'223, H226-H'226, H258-H318, H364-H422, H'22-H'96, H'131-L'219, H'144-H'200, H'258-H'318, H'364-H'422, L23-L93, L139-L199, L'23-L'93, L'139-L'199)

[Efficacy]
  Antineoplastic, Anti-CD47 antibody

[Targets]
  CD47

[Pathways of the targets]
  ECM-receptor interaction (hsa04512)

[Classification]
  Target-based classification of drugs > Cell surface molecules and ligands > Other cell surface molecules > CD molecules > CD47

[Cross-references]
  CAS: 2169232-81-7
  PubChem: 433774521
  » Japanese version   » Back
